SP3
Type: protein
Organism: Homo sapiens
Identifier: Q02447
Protein name: Transcription factor Sp3

Curated causal relations that act on it:
ERK1/2 (protein family: MAPK3, MAPK1) up-regulates SP3 by phosphorylation.
  Evidence (PMID 17685427; Homo sapiens; inferred from 70% family members): Here, we show that sp3, which, as sp1, belongs to the gc-rich binding transcription factor family, is also phosphorylated by erk in vitro on serine 73.

Gbeta (protein family: GNB5, GNB3, GNB1, GNB2, GNB4) up-regulates SP3 by phosphorylation.
  Evidence (PMID 17685427; Homo sapiens; inferred from 70% family members): Here, we show that sp3, which, as sp1, belongs to the gc-rich binding transcription factor family, is also phosphorylated by erk in vitro on serine 73.

MAPK1 (Mitogen-activated protein kinase 1) up-regulates SP3 by phosphorylation at Ser73 (CSKIGPPsPGDDEEE).
  Evidence (PMID 17685427; Homo sapiens): Here, we show that sp3, which, as sp1, belongs to the gc-rich binding transcription factor family, is also phosphorylated by erk in vitro on serine 73. in the inducible cell lines, expression of wild-type form of sp3 increases vegf production whereas the s73a form has a reduced potential reflecting its lower transcriptional activity.

MAPK3 (Mitogen-activated protein kinase 3) up-regulates SP3 by phosphorylation at Ser73 (CSKIGPPsPGDDEEE).
  Evidence (PMID 17685427; Homo sapiens): Here, we show that sp3, which, as sp1, belongs to the gc-rich binding transcription factor family, is also phosphorylated by erk in vitro on serine 73.

PP1 (protein family: PPP1CC, PPP1CA, PPP1CB) down-regulates the activity of SP3 by dephosphorylation.
  Evidence (PMID 12684058; Homo sapiens): Transcription factors Sp1 and Sp3 activate alpha-ENaC2 transcription through a GC-rich element (Sp1-binding site) in the promoter. Sp1 and Sp3 are essential for alpha-ENaC2 transcription in lung epithelial cells and that dephosphorylation of the Sp transcription factors by PP1 suppresses alpha-ENaC2 expression.

PPP1CA (Serine/threonine-protein phosphatase PP1-alpha catalytic subunit) down-regulates the activity of SP3 by dephosphorylation.
  Evidence (PMID 12684058; Homo sapiens): Transcription factors Sp1 and Sp3 activate alpha-ENaC2 transcription through a GC-rich element (Sp1-binding site) in the promoter. Sp1 and Sp3 are essential for alpha-ENaC2 transcription in lung epithelial cells and that dephosphorylation of the Sp transcription factors by PP1 suppresses alpha-ENaC2 expression.